DLX1
Organism: Homo sapiens
Identifier: P56177
Protein name: Homeobox protein DLX-1

Regulation collected from pathway and interaction resources:
- AR (Androgen receptor) regulates transcription of DLX1 [HTRIdb; PMID 20610535]
- FOXP3 (Forkhead box protein P3) regulates transcription of DLX1 [HTRIdb; PMID 20554955]
- Binding partners, no direction known: SMAD4 [HPRD, SPIKE; PMID 14671321, 16189514]

Intercellular roles and location: intracellular